MAOB (Homo sapiens): relations recorded in HumanCyc
These relations were computed from reaction records, so a cited paper may support only one of the underlying steps.

MAOB catalyses a step that follows the step catalysed by AOC1 [PMID 8144586, 8920635, 9653080, 10344773, 12072962, 15035803 and 1 more]; SLC6A3 [PMID 8920635, 9653080, 11719704, 12719981, 15035803, 16005927 and 12 more].
MAOB catalyses a step that precedes the step catalysed by AOC2 [PMID 16402116]; AOC3 [PMID 8920635, 9131641, 9653080, 11136547, 14715500, 15035803 and 1 more]; AOX1 [PMID 8920635, 9653080, 11134050, 11306106, 14709625, 15035803 and 1 more]; BZW1 [PMID 16402116]; CAT [PMID 1657986, 3996536, 4156831, 8255365, 8920635, 9653080 and 11 more]; CPS1 [PMID 3996536, 4156831, 6249820, 7248316, 11134050, 16402116]; EPX [PMID 3996536, 4156831, 8255365, 8920635, 9653080, 9924972 and 8 more]; GLUL [PMID 3996536, 4156831, 8255365, 8551033, 8920635, 9359847 and 9 more]; GMPR [PMID 3996536, 4156831, 11134050, 16402116]; GMPR2 [PMID 3996536, 4156831, 11134050, 16402116]; GNPDA1 [PMID 3996536, 4156831, 11134050, 16402116]; GNPDA2 [PMID 3996536, 4156831, 11134050, 16402116]; GPX1 [PMID 807573, 3457020, 3996536, 4016087, 4156831, 5549561 and 9 more]; GPX2 [PMID 807573, 3457020, 3996536, 4016087, 4156831, 6788990 and 19 more]; GPX3 [PMID 3619451, 3668526, 3996536, 4156831, 11134050, 16402116]; GPX5 [PMID 3996536, 4156831, 11134050, 16402116]; GPX6 [PMID 3996536, 4156831, 11134050, 16402116]; GPX7 [PMID 3996536, 4156831, 11134050, 16402116, 22157330]; GPX8 [PMID 3996536, 4156831, 11134050, 16402116]; LPO [PMID 3996536, 4156831, 11134050, 16402116]; PRDX1 [PMID 3996536, 4016087, 4156831, 6788990, 10514471, 11134050 and 6 more]; PRDX2 [PMID 3996536, 4016087, 4156831, 6788990, 10514471, 11134050 and 3 more]; PXDN [PMID 3996536, 4156831, 11134050, 16402116]; PXDNL [PMID 3996536, 4156831, 11134050, 16402116]; TPO [PMID 3996536, 4156831, 11134050, 16402116].
MAOB controls production of aldehyde [PMID 16402116]; primary amine [PMID 16402116].